SynGO synapse annotation of Canx
Organism: Rattus norvegicus
Type: Gene Ontology causal activity model
Rationale: Average enrichment of Calnexin in docked synaptic vesicles is 4.5 fold (Boyken et al. 2013). Note: To date Calnexin is considered mainly as a single-pass type 1 membrane protein of the ER membrane (Wiest et al. 1995). However, Calnexin has also been detected in postsynatic membranes (SynGO ID 295). Accordingly it may also appear in the presynaptic membrane. Alternatively the preparation may contain ER components.. Experimental description: To isolate docking complexes from rat brain, we first prepared synaptosomes and subjected them to limited proteolysis to dissociate pre- and postsynaptic membranes (Figure 1A). p. 286

Annotated activities:
1. activity of Canx [PMID 23622064]
   occurs in: presynaptic active zone membrane (part of glutamatergic synapse (part of brain)) [PMID 23622064]

Gene products: Canx